yajD
Escherichia coli K-12 MG1655, RegulonDB 14.5

Location: 430605-430952, forward strand
Promoter sequences: the transcription start is the capital letter

Genes in order:
1. yajD (b0410): HNH nuclease family protein YajD

Transcription units:
- yajD; repressed by Nac. Weak evidence.
